Reaction: H(+) (MNXM1) + 18-CoA-18-oxo-dinorleukotriene B4 (MNXM734415) + H2O (WATER) = Omega-Carboxy-trinor-leukotriene B4 (MNXM65538) + CoA (MNXM727276)
Mass and charge balanced.
Compounds:
- H(+) (MNXM1; mnx:PROTON), H, charge 1, SMILES [H+]
- 18-CoA-18-oxo-dinorleukotriene B4 (MNXM734415; biggM:CE6184), C39H55N7O21P3S, charge -5, SMILES CC(C)(COP(=O)([O-])OP(=O)([O-])OC[C@H]1O[C@@H](N2C=NC3=C(N)N=CN=C32)[C@@H](O)[C@H]1OP(=O)([O-])[O-])C(O)C(=O)NCCC(=O)NCCSC(=O)CC/C=C\C[C@H](O)/C=C/C=C/C=C\[C@H](O)CCCC(=O)[O-]
- H2O (WATER; mnx:WATER), H2O, charge 0, SMILES [H]O[H]
- Omega-Carboxy-trinor-leukotriene B4 (MNXM65538; chebi:172560), C18H26O6, charge 0, SMILES O=C(O)CC/C=C\C[C@H](O)/C=C/C=C/C=C\[C@H](O)CCCC(=O)O
- CoA (MNXM727276; chebi:57287), C21H32N7O16P3S, charge -4, SMILES CC(C)(COP(=O)([O-])OP(=O)([O-])OC[C@H]1O[C@@H](N2C=NC3=C2N=CN=C3N)[C@H](O)[C@@H]1OP(=O)([O-])[O-])[C@@H](O)C(=O)NCCC(=O)NCCS

The same reaction in each source database:
- BiGG: Coenzyme A + H+ + Omega-carboxy-trinor-leukotriene B4 = H2O H2O + 18-CoA-18-oxo-dinorleukotriene B4
- VMH: Water + 18-CoA-18-oxo-dinorleukotriene B4 => h + Coenzyme A + omega-carboxy-trinor-leukotriene B4

Names: RE3560

Source identifiers: BiGG RE3560C, BiGG RE3560M, BiGG RE3560X, VMH RE3560C, VMH RE3560M, VMH RE3560X
MetaNetX MNXR103963
